APOD: innate immunity interactions
Curated in InnateDB. Organism: Homo sapiens.

APOD interacts with VAPA (physical association). two hybrid, PMID 25416956